# Trachoma
KEGG disease H00349
Category: Bacterial infectious disease

Trachoma is the leading infectious cause of blindness worldwide. Infections with serovars A, B, Ba, and C of Chlamydia trachomatis cause chronic keratoconjunctivitis in children with subsequent scarring and blindness in adults. Today, trachoma is largely found in poor, rural communities in low-income countries, particularly in sub-Saharan Africa.

[Pathogens]
Chlamydia trachomatis

[Drugs]
Tetracycline hydrochloride
Doxycycline
Doxycycline hyclate
Doxycycline calcium
Minocycline hydrochloride
Demeclocycline hydrochloride
Sulfacetamide sodium

[Classification]
Human diseases in ICD-11 classification > 01 Certain infectious or parasitic diseases > Other bacterial diseases > Other diseases due to chlamydiae > 1C23  Trachoma
Genome-based classification of infectious diseases > Bacterial infections > Infections caused by chlamydia

[Cross-references]
ICD-11: 1C23
MeSH: D014141
MedlinePlus: 001486

[References]
Hu VH et al. Epidemiology and control of trachoma: systematic review. Trop Med Int Health 15:673-91 (2010) doi:10.1111/j.1365-3156.2010.02521.x
Smith JL et al. Mapping the global distribution of trachoma: why an updated atlas is needed. PLoS Negl Trop Dis 5:e973 (2011) doi:10.1371/journal.pntd.0000973
Evans JR and Solomon AW. Antibiotics for trachoma. Cochrane Database Syst Rev CD001860 (2011) doi:10.1002/14651858.CD001860.pub3
